RELT-like protein
KEGG ortholog K26541
Symbol: RELL

[Pathways]
Cytokine-cytokine receptor interaction (map04060)

[Functional classification]
KEGG Orthology (KO) > Brite Hierarchies > Protein families: signaling and cellular processes > Cytokine receptors
Cytokine receptors > Tumor necrosis factor receptors > TNF receptor superfamily

[Genes in model organisms]
Homo sapiens (human): RELL2, RELL1
Mus musculus (house mouse): Rell1, Rell2
Rattus norvegicus (rat): Rell1, Rell2
Danio rerio (zebrafish): rell2, rell1

[References]
Cusick JK et al. Identification of RELT homologues that associate with RELT and are phosphorylated by OSR1. Biochem Biophys Res Commun 340:535-43 (2006) PMID:16389068
Moua P et al. RELT family members activate p38 and induce apoptosis by a mechanism distinct from TNFR1. Biochem Biophys Res Commun 491:25-32 (2017) PMID:28688764
